asukamycin biosynthetic gene cluster from Streptomyces nodosus subsp. asukaensis (MIBiG BGC0000187)

Organism: Streptomyces nodosus subsp. asukaensis (NCBI taxon 222892)
Biosynthetic class: PKS, Type II
Locus: GQ926890.1. Evidence linking the locus to the compound: Knock-out studies; Enzymatic assays; Heterologous expression; Gene expression correlated with compound production
Annotation: completeness complete, quality questionable.

Compounds
asukamycin: C31H34N2O7, 546.2366 Da; SMILES OC1=C(NC(=O)\C=C\C=C/C=C\[C@]2(O)C=C(NC(=O)\C=C\C=C\C=C\C3CCCCC3)C(=O)C3OC23)C(=O)CC1; bioactivity: antibacterial, antifungal, cytotoxic, pigment; database ids npatlas:NPA012374, pubchem:6441014

3-amino-4-hydroxybenzoic acid is the precursor for 2-amino-4-hydroxy-5,6-epoxycyclohex-2-enone

Genes, in cluster order
ADI58659.1 (355 aa, + strand): hypothetical protein
ADI58660.1 (100 aa, + strand): hypothetical protein
ADI58661.1 (607 aa, + strand): hypothetical protein
ADI58662.1 (221 aa, + strand): hypothetical protein
ADI58663.1 (251 aa, + strand): hypothetical protein
ADI58664.1 (255 aa, + strand): hypothetical protein
ADI58665.1 (421 aa, - strand): hypothetical protein. predicted role: transport
ADI58666.1 (187 aa, + strand): hypothetical protein
ADI58667.1 (192 aa, + strand): hypothetical protein
ADI58668.1 (143 aa, + strand): hypothetical protein
ADI58669.1 (380 aa, - strand): hypothetical protein. predicted role: biosynthetic, additional; domain order PKS_ER
ADI58670.1 (100 aa, - strand): hypothetical protein
ADI58671.1 (242 aa, - strand): hypothetical protein
ADI58672.1 (517 aa, - strand): hypothetical protein. predicted role: other
ADI58673.1 (557 aa, - strand): hypothetical protein. predicted role: biosynthetic, additional; domains DAO
ADI58674.1 (523 aa, - strand): hypothetical protein. predicted role: biosynthetic, additional
ADI58675.1 (484 aa, - strand): hypothetical protein. predicted role: transport
ADI58676.1 (555 aa, - strand): hypothetical protein
ADI58677.1 (268 aa, - strand): hypothetical protein. predicted role: biosynthetic, additional; domains PF00881
ADI58678.1 (97 aa, + strand): hypothetical protein. predicted role: biosynthetic, additional; domain order PP-binding
ADI58679.1 (416 aa, + strand): hypothetical protein. predicted role: biosynthetic, additional; domain order PKS_KS(Iterative-KS)
ADI58680.1 (312 aa, + strand): hypothetical protein. predicted role: biosynthetic, additional; domains PF00561, Abhydrolase_6
ADI58681.1 (172 aa, + strand): hypothetical protein
ADI58682.1 (122 aa, - strand): hypothetical protein
ADI58683.1 (151 aa, - strand): hypothetical protein
ADI58684.1 (76 aa, + strand): hypothetical protein
asuR4 (ADI58623.1; 141 aa, - strand): Transcriptional regulation. role: regulation
asuR3 (ADI58624.1; 307 aa, - strand): Transcriptional regulation. role: regulation
asuR2 (ADI58625.1; 191 aa, - strand): Transcriptional regulation. role: regulation
asuR1 (ADI58626.1; 216 aa, - strand): Transcriptional regulation. role: regulation
asuC1 (ADI58627.1; 219 aa, - strand): Phosphopantetheinyl transferase. role: scaffold biosynthesis; domain order ACPS
asuE1 (ADI58628.1; 407 aa, + strand): Protoasukamycin 4-hydroxylase. role: tailoring (shown by knock-out)
asuB4 (ADI58629.1; 667 aa, - strand): 2,4-DienoylCoA reductase. role: precursor biosynthesis; domains Pyr_redox_2
asuB3 (ADI58630.1; 277 aa, - strand): 1-Cyclohexenylcarbonyl CoA reductase. role: precursor biosynthesis; domain order PKS_KR
AsuB2 (ADI58631.1; 394 aa, - strand): Acyl-CoA dehydrogenase. role: precursor biosynthesis; domains Acyl-CoA_dh_N, Acyl-CoA_dh_M, Acyl-CoA_dh_1
asuB1 (ADI58632.1; 983 aa, - strand): 5-Enolpyruvylshikimate-3-phosphate synthase/CHC-CoA ligase. role: precursor biosynthesis (shown by knock-out); domain order AMP-binding
asuC5 (ADI58633.1; 84 aa, - strand): Asukamycin KSIII associated ACP. role: scaffold biosynthesis; domain order PP-binding
asuC4 (ADI58634.1; 361 aa, - strand): Asukamycin ketosynthase III. role: scaffold biosynthesis (shown by knock-out); domains fabH
asuC3 (ADI58635.1; 338 aa, - strand): Asukamycin ketosynthase III. role: scaffold biosynthesis (shown by knock-out); domains fabH
AsuC2 (ADI58636.1; 269 aa, - strand): Arylamine N-acyltransferase. role: scaffold biosynthesis (shown by knock-out)
asuC6 (ADI58637.1; 151 aa, + strand): Thioesterase. role: scaffold biosynthesis
asuE2 (ADI58638.1; 185 aa, + strand): Flavin reducatse. role: tailoring (shown by activity assay)
asuC7 (ADI58639.1; 234 aa, + strand): Ketoreductase. role: scaffold biosynthesis; domain order PKS_KR
asuC10 (ADI58640.1; 94 aa, - strand): Unknown
asuC9 (ADI58641.1; 150 aa, - strand): Acyl dehydratase. role: scaffold biosynthesis
asuC8 (ADI58642.1; 152 aa, - strand): Acyl dehydratase. role: scaffold biosynthesis
asuA2 (ADI58643.1; 471 aa, - strand): 3,4-AHBA carboxyl group adenylation. role: activation / processing (shown by activity assay); domain order AMP-binding
asuA1 (ADI58644.1; 372 aa, - strand): 3,4-AHBA synthase. role: precursor biosynthesis (shown by knock-out); amp-binding domain accepting 3-amino-4-hydroxybenzoic acid (Structure-based inference)
asuD1 (ADI58645.1; 531 aa, + strand): Amide synthase. role: precursor biosynthesis (shown by knock-out); domain order AMP-binding
asuD2 (ADI58646.1; 409 aa, + strand): 2-Oxoamine synthase. role: precursor biosynthesis (shown by knock-out); domain order Aminotran_1_2
asuD3 (ADI58647.1; 468 aa, + strand): 5-Aminolevulinate CoA ligase. role: precursor biosynthesis (shown by knock-out); domain order AMP-binding
asuE3 (ADI58648.1; 371 aa, - strand): 4-Hydroxyprotoasukamycin epoxidase. role: tailoring (shown by activity assay); domains mmyO
asuC14 (ADI58649.1; 240 aa, - strand): Ketosynthase I/II. role: scaffold biosynthesis (shown by knock-out)
asuC13 (ADI58650.1; 393 aa, - strand): Ketosynthase I/II. role: scaffold biosynthesis; domain order PKS_KS(Iterative-KS)
asuC12 (ADI58651.1; 87 aa, - strand): 3,4-AHBA carrier protein. role: activation / processing (shown by activity assay)
asuC11 (ADI58652.1; 91 aa, - strand): KSI/II associated ACP. role: scaffold biosynthesis (shown by knock-out); domain order PP-binding
asuA3 (ADI58653.1; 278 aa, - strand): Condensation of L-aspartate-4-semialdehyde and dihydroxyacetone phosphate. role: precursor biosynthesis (shown by knock-out)
asuC15 (ADI58654.1; 260 aa, + strand): Type II thioesterase. role: activation / processing (shown by knock-out); domain order Thioesterase
asuM1 (ADI58655.1; 512 aa, + strand): Asukamycin exporter. role: transport
asuR5 (ADI58657.1; 254 aa, + strand): Transcriptional regulation. role: regulation
asuH1 (ADI58656.1; 384 aa, + strand): Hypothetical
asuR6 (ADI58658.1; 280 aa, - strand): Transcriptional regulation. role: regulation

References: PMID 25489112